RHEA:74847: 1D-myo-inositol 1,2,3,4,5-pentakisphosphate + ATP = 3-diphospho-1D-myo-inositol 1,2,4,5-tetrakisphosphate + ADP

Left side:
- 1D-myo-inositol 1,2,3,4,5-pentakisphosphate [1D-myo-inositol 1,2,3,4,5-pentakisphosphate(10−)]: CHEBI:177294; formula C6H7O21P5, charge -10; SMILES O=P([O-])([O-])O[C@@H]1[C@@H](OP(=O)([O-])[O-])[C@H](OP(=O)([O-])[O-])[C@@H](O)[C@H](OP(=O)([O-])[O-])[C@@H]1OP(=O)([O-])[O-]
- ATP [ATP(4−)]: CHEBI:30616; formula C10H12N5O13P3, charge -4; SMILES Nc1ncnc2c1ncn2[C@@H]1O[C@H](COP(=O)([O-])OP(=O)([O-])OP(=O)([O-])[O-])[C@@H](O)[C@H]1O
Right side:
- 3-diphospho-1D-myo-inositol 1,2,4,5-tetrakisphosphate [3-diphospho-1D-myo-inositol 1,2,4,5-tetrakisphosphate(11−)]: CHEBI:194087; formula C6H7O24P6, charge -11; SMILES O=P([O-])([O-])O[C@@H]1[C@@H](OP(=O)([O-])OP(=O)([O-])[O-])[C@@H](OP(=O)([O-])[O-])[C@@H](OP(=O)([O-])[O-])[C@H](O)[C@H]1OP(=O)([O-])[O-]
- ADP [ADP(3−)]: CHEBI:456216; formula C10H12N5O10P2, charge -3; SMILES Nc1ncnc2c1ncn2[C@@H]1O[C@H](COP(=O)([O-])OP(=O)([O-])[O-])[C@@H](O)[C@H]1O
Reaction SMILES (left to right): O=P([O-])([O-])O[C@@H]1[C@@H](OP(=O)([O-])[O-])[C@H](OP(=O)([O-])[O-])[C@@H](O)[C@H](OP(=O)([O-])[O-])[C@@H]1OP(=O)([O-])[O-].NC1=NC=NC2=C1N=CN2[C@@H]1O[C@H](COP(=O)([O-])OP(=O)([O-])OP(=O)([O-])[O-])[C@@H](O)[C@H]1O>>O=P([O-])([O-])O[C@@H]1[C@@H](OP(=O)([O-])OP(=O)([O-])[O-])[C@@H](OP(=O)([O-])[O-])[C@@H](OP(=O)([O-])[O-])[C@H](O)[C@H]1OP(=O)([O-])[O-].NC1=NC=NC2=C1N=CN2[C@@H]1O[C@H](COP(=O)([O-])OP(=O)([O-])[O-])[C@@H](O)[C@H]1O
Status: approved, chemically balanced.

Enzymes curated in Swiss-Prot (1 proteins, 1 organisms):
- Zea mays (Maize): ITPK1, Inositol-tetrakisphosphate 1-kinase 1 (Q84Y01; physiological direction left-to-right; experimental; PMID:35635723)

Literature: PMID:35635723
